EDTA (cpd00240) in ModelSEED biochemistry

formula C10H14N2O8, charge -2, mass 289.0; SMILES O=C([O-])C[NH+](CC[NH+](CC(=O)[O-])CC(=O)[O-])CC(=O)[O-]; InChIKey KCXVZYZYPLLWCC-UHFFFAOYSA-L

Synonyms: 2,2',2'',2'''-(ethane-1,2-diyldiammonio)tetraacetate; 2,2',2'',2'''-(ethane-1,2-diyldiazaniumyl)tetraacetate; Chelating agents; Edetic acid; Ethylenediaminetetraacetic acid; Metal chelating agent; ethylenediaminetetraacetate; ethylenediaminetetraacetic acid

KEGG C00284; MetaCyc EDTA; ChEBI 64755

Consumed in:
- O2 + EDTA + FMNH2 => H2O + Glyoxalate + FMN + H+ + ethylenediaminetriacetate (rxn43806)
- 2 O2 + EDTA + 2 FMNH2 => 2 H2O + 2 Glyoxalate + 2 FMN + H+ + ethylenediamine-N,N'-diacetate (rxn45580, EC 1.14.14.33)